Organism: not recorded
EC: 2.8.2.-
Copies in the complex: 2

Reactions catalysed:
Phosphoadenosine phosphosulfate + Phenol => Adenosine 3',5'-diphosphate + Phenol sulphate

Enzyme or complex: Sulfotransferase 1A1 (GH11818p, St1, UniProt Q7K2T0)